Pathway: L-tryptophan biosynthesis
Organism: Paracoccus denitrificans (strain Pd 1222)

Class: Amino-acid biosynthesis

Sub-pathway: L-tryptophan from chorismate
Step 2 of 5: Anthranilate phosphoribosyltransferase, gene trpD (Pden_2137), UniProt A1B3Y5, EC 2.4.2.18
  N-(5-phospho-beta-D-ribosyl)anthranilate + diphosphate = 5-phospho-alpha-D-ribose 1-diphosphate + anthranilate [RHEA:11768]
  Cofactors: Mg(2+)
  Function: Catalyzes the transfer of the phosphoribosyl group of 5-phosphorylribose-1-pyrophosphate (PRPP) to anthranilate to yield N-(5'-phosphoribosyl)-anthranilate (PRA).
  Evidence for the pathway: by sequence model
Step 3 of 5: N-(5'-phosphoribosyl)anthranilate isomerase, gene trpF (Pden_3789), UniProt A1B8L1, EC 5.3.1.24
  N-(5-phospho-beta-D-ribosyl)anthranilate = 1-(2-carboxyphenylamino)-1-deoxy-D-ribulose 5-phosphate [RHEA:21540]
  Evidence for the pathway: by sequence model
Step 5 of 5: Tryptophan synthase alpha chain, gene trpA (Pden_0333), UniProt A1AYV3, EC 4.2.1.20
  (1S,2R)-1-C-(indol-3-yl)glycerol 3-phosphate + L-serine = D-glyceraldehyde 3-phosphate + L-tryptophan + H2O [RHEA:10532]
  Evidence for the pathway: by sequence model
Step 5 of 5: Tryptophan synthase beta chain, gene trpB (Pden_3791), UniProt A1B8L3, EC 4.2.1.20
  (1S,2R)-1-C-(indol-3-yl)glycerol 3-phosphate + L-serine = D-glyceraldehyde 3-phosphate + L-tryptophan + H2O [RHEA:10532]
  Cofactors: pyridoxal 5'-phosphate
  Evidence for the pathway: by sequence model
